WNT2B: innate immunity interactions
Curated in InnateDB. Organism: Homo sapiens.

- RAD21 interacts with WNT2B (physical association). two hybrid, PMID 22145905
- WNT2B interacts with FZD4 (physical association). competition binding, fibroblast, kidney, PMID 21856951